Isopentenyl diphosphate biosynthesis via DXP pathway in Hahella chejuensis (strain KCTC 2396)

Class: Isoprenoid biosynthesis

Sub-pathway: isopentenyl diphosphate from 1-deoxy-D-xylulose 5-phosphate
Step 1 of 6: 1-deoxy-D-xylulose 5-phosphate reductoisomerase, gene dxr (HCH_05246), UniProt Q2SBQ3, EC 1.1.1.267
  1-deoxy-D-xylulose 5-phosphate + NADPH + H(+) => 2-C-methyl-D-erythritol 4-phosphate + NADP(+) [RHEA:13717]
  Cofactors: Mg(2+), Mn(2+)
  Function: Catalyzes the NADPH-dependent rearrangement and reduction of 1-deoxy-D-xylulose-5-phosphate (DXP) to 2-C-methyl-D-erythritol 4-phosphate (MEP).
  Evidence for the pathway: by sequence model
Step 2 of 6: 2-C-methyl-D-erythritol 4-phosphate cytidylyltransferase, gene ispD (HCH_01869), UniProt Q2SKW7, EC 2.7.7.60
  2-C-methyl-D-erythritol 4-phosphate + CTP + H(+) = 4-CDP-2-C-methyl-D-erythritol + diphosphate [RHEA:13429]
  Function: Catalyzes the formation of 4-diphosphocytidyl-2-C-methyl-D-erythritol from CTP and 2-C-methyl-D-erythritol 4-phosphate (MEP).
  Evidence for the pathway: by sequence model
Step 3 of 6: 4-diphosphocytidyl-2-C-methyl-D-erythritol kinase, gene ispE (HCH_01727), UniProt Q2SLA0, EC 2.7.1.148
  4-CDP-2-C-methyl-D-erythritol + ATP = 4-CDP-2-C-methyl-D-erythritol 2-phosphate + ADP + H(+) [RHEA:18437]
  Function: Catalyzes the phosphorylation of the position 2 hydroxy group of 4-diphosphocytidyl-2C-methyl-D-erythritol.
  Evidence for the pathway: by sequence model
Step 4 of 6: 2-C-methyl-D-erythritol 2,4-cyclodiphosphate synthase, gene ispF (HCH_01870), UniProt Q2SKW6, EC 4.6.1.12
  4-CDP-2-C-methyl-D-erythritol 2-phosphate = 2-C-methyl-D-erythritol 2,4-cyclic diphosphate + CMP [RHEA:23864]
  Cofactors: a divalent metal cation
  Evidence for the pathway: by sequence model
Step 5 of 6: 4-hydroxy-3-methylbut-2-en-1-yl diphosphate synthase (flavodoxin), gene ispG (HCH_04456), UniProt Q2SDW4, EC 1.17.7.3
  (2E)-4-hydroxy-3-methylbut-2-enyl diphosphate + oxidized [flavodoxin] + H2O + 2 H(+) = 2-C-methyl-D-erythritol 2,4-cyclic diphosphate + reduced [flavodoxin] [RHEA:43604]
  Cofactors: [4Fe-4S] cluster
  Evidence for the pathway: by sequence model
Step 6 of 6: 4-hydroxy-3-methylbut-2-enyl diphosphate reductase, gene ispH (HCH_05930), UniProt Q2S9U2, EC 1.17.7.4
  isopentenyl diphosphate + 2 oxidized [2Fe-2S]-[ferredoxin] + H2O = (2E)-4-hydroxy-3-methylbut-2-enyl diphosphate + 2 reduced [2Fe-2S]-[ferredoxin] + 2 H(+) [RHEA:24488]
  dimethylallyl diphosphate + 2 oxidized [2Fe-2S]-[ferredoxin] + H2O = (2E)-4-hydroxy-3-methylbut-2-enyl diphosphate + 2 reduced [2Fe-2S]-[ferredoxin] + 2 H(+) [RHEA:24825]
  Cofactors: [4Fe-4S] cluster
  Evidence for the pathway: by sequence model
